microRNA: hsa-miR-3064-3p
Species: Homo sapiens
Database: miRTarBase
Content: experimentally tested microRNA to target interactions; genes are those of the organism named

Repressed targets with strong evidence (2):
- PXN-AS1 (PXN antisense RNA 1): Immunoprecipitaion (IP), Luciferase reporter assay, qRT-PCR, Western blotting (site ATGGGCTTC); PMID 31488171
- PIP4K2B (phosphatidylinositol-5-phosphate 4-kinase type 2 beta): Immunoprecipitaion (IP), Luciferase reporter assay, qRT-PCR, Western blotting (site GUGCCUGGAGAGUUACAGCCAGC); PMID 31488171

Weak evidence from HITS-CLIP, PMID 19536157 (5):
- ATP6V1C1 (ATPase H+ transporting V1 subunit C1)
- TMTC1 (transmembrane O-mannosyltransferase targeting cadherins 1)
- SH3TC2 (SH3 domain and tetratricopeptide repeats 2)
- CAMKV (CaM kinase like vesicle associated)
- MAPK14 (mitogen-activated protein kinase 14)

Weak evidence from HITS-CLIP, PMID 21572407 (1):
DYNC2LI1

Weak evidence from HITS-CLIP, PMID 23313552 (6):
- ZNF208 (zinc finger protein 208)
- COX6A1 (cytochrome c oxidase subunit 6A1)
- REL (REL proto-oncogene, NF-kB subunit)
- ITPRIPL2 (ITPRIP like 2)
- CLN8 (CLN8 transmembrane ER and ERGIC protein)
- SRPRA (SRP receptor subunit alpha)

Weak evidence from HITS-CLIP, PMID 23706177 (1):
- TMCO1 (transmembrane and coiled-coil domains 1)

Weak evidence from HITS-CLIP, PMID 23824327 (13):
CBX2, CEP57L1, DEPTOR, ERVMER34-1, MARCHF3, MED16, MMUT, RDH11, SGPL1, SPATA13, WNT2B, ZNF592, ZNF99

Weak evidence from HITS-CLIP, PMID 24906430 (1):
PLCL1

Weak evidence from HITS-CLIP, PMID 28735896 (2):
- CD99L2 (CD99 molecule like 2)
- SLIT1 (slit guidance ligand 1)

Weak evidence from PAR-CLIP, PMID 20371350 (5):
- TMED10 (transmembrane p24 trafficking protein 10)
- PRKAG1 (protein kinase AMP-activated non-catalytic subunit gamma 1)
- E2F3 (E2F transcription factor 3)
- ARK2N (arkadia (RNF111) N-terminal like PKA signaling regulator 2N)
- ZNF267 (zinc finger protein 267)

Weak evidence from PAR-CLIP, PMID 21572407 (8):
FOXA1, GIGYF1, MED29, PDCD10, PHF12, RAB11FIP1, USP46, ZNF83

Weak evidence from PAR-CLIP, PMID 22012620 (7):
- CELF1 (CUGBP Elav-like family member 1)
- TM7SF3 (transmembrane 7 superfamily member 3)
- ZNF253 (zinc finger protein 253)
- RAB32 (RAB32, member RAS oncogene family)
- TPK1 (thiamin pyrophosphokinase 1)
- AASDH (aminoadipate-semialdehyde dehydrogenase)
- ZNF138 (zinc finger protein 138)

Weak evidence from PAR-CLIP, PMID 22291592 (1):
- MTR (5-methyltetrahydrofolate-homocysteine methyltransferase)

Weak evidence from PAR-CLIP, PMID 23446348 (3):
ZNF366 RPS4X POLR1B

Weak evidence from PAR-CLIP, PMID 23592263 (8):
GNB1 SPTY2D1 RBPJ LSM1 ZC3HAV1L ARF1 CCDC43 U2AF2

Weak evidence from PAR-CLIP, PMID 24398324 (1):
MAPK6

Weak evidence from PAR-CLIP, PMID 26701625 (5):
- ELFN2 (extracellular leucine rich repeat and fibronectin type III domain containing 2)
- ENPP1 (ectonucleotide pyrophosphatase/phosphodiesterase 1)
- FBXL18 (F-box and leucine rich repeat protein 18)
- HSPA8 (heat shock protein family A (Hsp70) member 8)
- TNFRSF10A (TNF receptor superfamily member 10a)

Weak evidence from PAR-CLIP, PMID 27292025 (2):
PLEKHG2 ZNF431
